Text mining of the figure suggests these Homo sapiens genes: DDX11-AS1, HOXB-AS3, MIR600, NOTCH1, METTL3, MIR1299, WT1-AS, PTEN, MIR1183, CCNE1, BAX, CDK4, CDK6, HULC, CRNDE, NOVA2, MIR635

Caption: Schematic view of the relationship between ncRNAs and LC cell proliferation and apoptosis via the PI3K signaling pathway. It highlights how ncRNAs can modulate key components of the PI3K pathway, thereby influencing cellular processes such as growth, proliferation, and apoptosis. Understanding these interactions is vital for elucidating the regulatory mechanisms underlying lung cancer progression and identifying potential therapeutic targets
Paper: Non-coding RNAs and regulation of the PI3K signaling pathway in lung cancer: Recent insights and potential clinical applications. Mehrdad Hashemi, et al. Noncoding RNA Res. 2025 Apr;11(NA). PMC11665378, F4
Pathway figure: Schematic view of the relationship between ncRNAs and LC cell proliferation and apoptosis via the PI3K signaling pathway
